One subsystem of iECB_1328, a genome-scale metabolic model of Escherichia coli B str. REL606: 23 reactions and 24 genes.

1. 3-deoxy-D-arabino-heptulosonate 7-phosphate synthetase, EC 2.5.1.54
   D-Erythrose 4-phosphate + H2O + Phosphoenolpyruvate -> 2-Dehydro-3-deoxy-D-arabino-heptonate 7-phosphate + Phosphate  (cytosol)
   Genes: aroF or aroG or aroH

2. 3-dehydroquinate synthase, EC 4.2.3.4
   2-Dehydro-3-deoxy-D-arabino-heptonate 7-phosphate -> 3-Dehydroquinate + Phosphate  (cytosol)
   Genes: aroB

3. 3-dehydroquinate dehydratase, irreversible, EC 4.2.1.10
   3-Dehydroquinate -> 3-Dehydroshikimate + H2O  (cytosol)
   Genes: aroD

4. Shikimate dehydrogenase, EC 1.1.1.25, 1.1.1.282
   3-Dehydroshikimate + H+ + NADPH <-> NADP+ + Shikimate  (cytosol)
   Genes: ydiB or aroE

5. Shikimate kinase, EC 2.7.1.71
   ATP + Shikimate -> ADP + H+ + Shikimate 5-phosphate  (cytosol)
   Genes: aroK or aroL

6. 3-phosphoshikimate 1-carboxyvinyltransferase, EC 2.5.1.19
   Phosphoenolpyruvate + Shikimate 5-phosphate <-> 5-O-(1-Carboxyvinyl)-3-phosphoshikimate + Phosphate  (cytosol)
   Genes: aroA

7. Chorismate synthase, EC 4.2.3.5
   5-O-(1-Carboxyvinyl)-3-phosphoshikimate -> Chorismate + Phosphate  (cytosol)
   Genes: aroC

8. Anthranilate synthase, EC 4.1.3.27
   Chorismate + L-Glutamine -> Anthranilate + L-Glutamate + H+ + Pyruvate  (cytosol)
   Genes: trpD and trpE

9. Acetyl-CoA:anthranilate acetyltransferase
   Acetyl-CoA + Anthranilate -> N-Acetylanthranilate + CoA  (cytosol)
   Genes: nhoA

10. Anthranilate phosphoribosyltransferase, EC 2.4.2.18
   Anthranilate + 5-Phospho-alpha-D-ribose 1-diphosphate -> Diphosphate + N-(5-Phospho-D-ribosyl)anthranilate  (cytosol)
   Genes: trpD

11. Phosphoribosylanthranilate isomerase (irreversible), EC 5.3.1.24
   N-(5-Phospho-D-ribosyl)anthranilate -> 1-(2-Carboxyphenylamino)-1-deoxy-D-ribulose 5-phosphate  (cytosol)
   Genes: trpC

12. Indole-3-glycerol-phosphate synthase, EC 4.1.1.48
   1-(2-Carboxyphenylamino)-1-deoxy-D-ribulose 5-phosphate + H+ -> C'-(3-Indolyl)-glycerol 3-phosphate + CO2 + H2O  (cytosol)
   Genes: trpC

13. Tryptophan synthase (indoleglycerol phosphate), EC 4.2.1.20
   C'-(3-Indolyl)-glycerol 3-phosphate + L-Serine -> Glyceraldehyde 3-phosphate + H2O + L-Tryptophan  (cytosol)
   Genes: trpA and trpB

14. Tryptophanase (L-tryptophan), EC 4.1.99.1
   H2O + L-Tryptophan <-> Indole + Ammonium + Pyruvate  (cytosol)
   Genes: tnaA

15. Tryptophan synthase (indole), EC 4.2.1.122, 4.2.1.20
   Indole + L-Serine -> H2O + L-Tryptophan  (cytosol)
   Genes: trpA and trpB

16. Tryptophan synthase (indoleglycerol phosphate), EC 4.1.2.8, 4.2.1.20
   C'-(3-Indolyl)-glycerol 3-phosphate -> Glyceraldehyde 3-phosphate + Indole  (cytosol)
   Genes: trpA and trpB

17. Phenylalanine transaminase, EC 2.6.1.57, 2.6.1.5, 2.6.1.9, 2.6.1.1
   2-Oxoglutarate + L-Phenylalanine <-> L-Glutamate + Phenylpyruvate  (cytosol)
   Genes: tyrB or aspC or ilvE

18. Tyrosine transaminase, EC 2.6.1.57, 2.6.1.5, 2.6.1.9, 2.6.1.1
   2-Oxoglutarate + L-Tyrosine <-> 3-(4-Hydroxyphenyl)pyruvate + L-Glutamate  (cytosol)
   Genes: tyrB or aspC

19. Chorismate mutase, EC 5.4.99.5
   Chorismate -> Prephenate  (cytosol)
   Genes: pheA or tyrA

20. Prephenate dehydrogenase, EC 1.3.1.12
   NAD+ + Prephenate -> 3-(4-Hydroxyphenyl)pyruvate + CO2 + NADH  (cytosol)
   Genes: tyrA

21. Prephenate dehydratase, EC 4.2.1.91, 4.2.1.51
   H+ + Prephenate -> CO2 + H2O + Phenylpyruvate  (cytosol)
   Genes: pheA

22. Quinate dehydrogenase, EC 1.1.1.24, 1.1.1.282
   NAD+ + Quinate <-> 3-Dehydroquinate + 2 H+ + NADH  (cytosol)
   Genes: ydiB

23. Phospho-L-tyrosine phosphatase (periplasmic)
   H2O + Phosphotyrosine -> Phosphate + L-Tyrosine  (periplasm)
   Genes: aphA

Genes: nhoA, trpD, trpE, pheA, tyrA, aroC, aroF, aroG, aroH, aroB, aroD, trpC, tyrB, aspC, ilvE, aroA, ydiB, aroE, aroK, aroL, aphA, tnaA, trpA, trpB

Subsystem: Tyrosine, Tryptophan, and Phenylalanine Metabolism